Source: MetaCyc pathway diagram

Processes:
1. arg + pyruvate => ala + 5-guanidino-2-oxopentanoate
   catalysed by: AruH
2. 5-guanidino-2-oxopentanoate + H+ => 4-guanidinobutyraldehyde + CO2
   catalysed by: AruI; 2-oxoarginine decarboxylase (needs or is activated by Mn2+, thiamine diphosphate) (inhibited by δ-guanidinovalerate, ε-guanidinocaproate)
3. H2O + NAD+ + 4-guanidinobutyraldehyde => 2 H+ + 4-guanidinobutanoate + NADH
   catalysed by: KauB; guanidinobutyraldehyde dehydrogenase / aminobutyraldehyde dehydrogenase
4. H2O + 4-guanidinobutanoate => 4-aminobutanoate + urea
   catalysed by: Gbh (needs or is activated by Zn2+) (inhibited by 5-aminopentanoate, thioglycolate); guanidinobutyrate amidinohydrolase; guanidinobutyrase; 2-ketoarginine ureohydrolase / guanidinobutyrase (needs or is activated by Zn2+) (inhibited by thioglycolate); GbuA

The pathway described above is: L-arginine degradation IX (arginine:pyruvate transaminase pathway)

Identifier: PWY-5742
